CAMKs (calcium/calmodulin-dependent protein kinases)
Signalling relations curated in SPIKE. Organism: Homo sapiens.

Family with members: CAMKV, CAMK2s